EC 1.4.1.29: iminosuccinate reductase

Reaction catalysed:
- L-aspartate + NAD(+) = iminosuccinate + NADH + H(+)
Comments:
- The enzyme, characterized from the bacterium Paracoccus denitrificans, participates in the the beta-hydroxyaspartate cycle of glyoxylate assimilation.
- The substrate, 2-iminosuccinate, is very unstable, and spontaneously decays into free ammonia and oxaloacetate in the absence of the enzyme.
- cf. EC 1.4.1.21, which acts in the opposite direction, producing 2-iminosuccinate that transforms into ammonia and oxaloacetate.
Class: Oxidoreductases (EC 1.-.-.-) > Acting on the CH-NH2 group of donors (EC 1.4.-.-) > With NAD(+) or NADP(+) as acceptor (EC 1.4.1.-)
Rhea reactions: L-aspartate + NAD(+) = iminosuccinate + NADH + H(+) (RHEA:42440)

Swiss-Prot proteins (1 in 1 organisms):
- Paracoccus denitrificans (strain Pd 1222): bhcD (A1B8Z0)
